MetaCyc pathway: menaquinol-11 biosynthesis

2 reactions in ModelSEED biochemistry, ordered through shared intermediates.

1. rxn21347 | RXN-9359.c | H+ + 1-4-Dihydroxy-2-naphthoate + all-trans-undecaprenyl diphosphate => CO2 + PPi + DMKH2-11 | EC 2.5.1.74
2. rxn25519 | RXN-9362.c | S-Adenosyl-L-methionine + DMKH2-11 <=> S-Adenosyl-homocysteine + H+ + MKH2-11 | EC 2.1.1.163

Classes: Menaquinol Biosynthesis; Quinol and Quinone Biosynthesis; Cofactor, Prosthetic Group, Electron Carrier, and Vitamin Biosynthesis

Contained in: superpathway of menaquinol-11 biosynthesis